Possible Homo sapiens genes, matched automatically to the figure's text: MTOR, STAT3, IRF8, JAK1, STAT1, IL1B, MYD88, STAT6, ARG1

Caption: Signaling pathways of MDSCs expansion and activation. a CSFs, SCF, IL-6 and VEGF are key promoters of MDSCs proliferation and expansion. The process is regulated by JAKs-STATs, PI3K-Akt, and Mek-Erk signaling pathways, leading to the expression of BCL-XL, Cyclin-D1, and C-myc in MDSCs. MDSCs expansion is inhibited by interferon-related factor 8 (IRF-8). G-CSF and GM-CSF downregulate IRF-8 expression through modulation of STAT3 and STAT5, respectively. b Numerous cancer-associated factors mediate the activation and immunoregulatory function of MDSCs. PGE2 activates EP2/4 signaling through Mek-Erk and PI3K-Akt pathways. IFN-γ and IL-1β activate MDSCs through JAK1-STAT1 pathway. Proinflammatory danger signals such as S100A8/A9 proteins and high-mobility grow box-1 (HMGB1) enhance MDSCs trafficking and function by binding to TLRs. IL-4 and IL-13 function through IL-4Rα-dependent STAT6 activation. TNF-α activates TNF-R signaling by upregulating cellular FLICE-inhibitory protein (c-FLIP) expression and by suppressing caspase-8 activity. All these signals can induce the expression of inhibitory factors such as ARG-1, iNOS, NOX-2, COX-2, TGF-β, and IL-10 in MDSCs.
Paper: Myeloid-derived suppressor cells as immunosuppressive regulators and therapeutic targets in cancer. Kai Li, et al. Signal Transduct Target Ther. 2021;6:362. PMC8497485, F3
Pathway figure: Myeloid-derived suppressor cells as immunosuppressive regulators and therapeutic targets in cancer
